RN7SK (Homo sapiens): relations recorded in Comparative Toxicogenomics Database

RN7SK is affected by 2-methylcholine [PMID 21179406]; 3,3',5,5'-tetrabromobisphenol A [PMID 36126549]; Delta(9)-tetrahydrocannabinol [PMID 26504004]; Lactic Acid [PMID 30851411]; bisphenol A [PMID 29718440, 32387340, 33243503, 36126549, 36232920]; butanal [PMID 26079696]; cannabidiol [PMID 26504004]; cobalt dichloride [PMID 22941251]; diuron [PMID 35967413]; doxorubicin [PMID 29803840]; hydrogen peroxide [PMID 21179406]; picene [PMID 32251684]; temozolomide [PMID 31758290]; thapsigargin [PMID 29453283].